MNXR206617: reaction in the MetaNetX namespace

Reaction: 4,8,12-trimethyltridecanoyl-CoA + O2 = (4R,8R,12R)-trimethyl-2E-tridecenoyl-CoA + H2O2
Mass and charge balanced.
Compounds:
- 4,8,12-trimethyltridecanoyl-CoA (MNXM1104495; chebi:57351), C37H62N7O17P3S, charge -4, SMILES CC(C)CCCC(C)CCCC(C)CCC(=O)SCCNC(=O)CCNC(=O)[C@H](O)C(C)(C)COP(=O)([O-])OP(=O)([O-])OC[C@H]1O[C@@H](N2C=NC3=C2N=CN=C3N)[C@H](O)[C@@H]1OP(=O)([O-])[O-]
- O2 (MNXM735438; chebi:15379), O2, charge 0, SMILES O=O
- (4R,8R,12R)-trimethyl-2E-tridecenoyl-CoA (MNXM1560418; vmhM:CE5938), C37H60N7O17P3S, charge -4, SMILES CC(C)CCC[C@H](C)CCC[C@H](C)/C=C/C(=O)SCCN=C([O-])CCN=C([O-])C(O)C(C)(C)COP(=O)(O)OP(=O)(O)OC[C@H]1O[C@@H](N2C=NC3=C(N)N=CN=C32)[C@@H](O)[C@H]1OP(=O)([O-])[O-]
- H2O2 (MNXM732620; chebi:16240), H2O2, charge 0, SMILES [H]OO[H]

The same reaction in each source database:
- VMH RE3084X: O2 + 4,8,12-trimethyl tridecanoylcoa => Hydrogen peroxide + (4R,8R,12R)-trimethyl-2E-tridecenoyl-CoA
